MNXR114189: mycinamicin-IV,NADPH:oxygen oxidoreductase (14-hydroxylating)

Reaction: mycinamicin IV (MNXM5220) + O2 (MNXM735438) + NADPH (MNXM738702) = NADP(+) (MNXM5) + Mycinamicin V (MNXM62690) + H2O (WATER)
Mass and charge balanced.
EC numbers: 1.14.13; 1.14.13.-

The same reaction in each source database:
- KEGG R10877 (mycinamicin-IV,NADPH:oxygen oxidoreductase (14-hydroxylating)): Mycinamicin IV + NADPH + Oxygen + H+ <=> Mycinamicin V + NADP+ + H2O
- MetaCyc RXN-15049: mycinamicin IV + dioxygen + NADPH + H+ => mycinamicin V + H2O + NADP+
- ModelSEED rxn43347: NADPH + O2 + H+ + Mycinamicin IV = H2O + NADP + Mycinamicin V
